25-hydroxycholesterol (Homo sapiens): relations recorded in Comparative Toxicogenomics Database

25-hydroxycholesterol is produced from cholesterol [PMID 9852097].